Subunit: S100A8
Organism: Homo sapiens

Complexes listed under this subunit:
1. S100A8 complex: S100A8 x2 [ComplexPortal, PDB; PMID 27251136, 14755292, 22489132; PDB:1mr8, PDB:5hlv, PDB:5hlo]